MNXR96952: Copper transport via ABC system (periplasm)

Reaction: H(+) (MNXM1) [side 1] + ADP (MNXM40333) [side 1] + Cu(2+) (MNXM731166) [side 1] + phosphate (MNXM9) [side 1] = ATP (MNXM3) [side 1] + Cu(2+) (MNXM731166) [side 2] + H2O (WATER) [side 1]
Mass and charge balanced. Transport between compartments.
EC numbers: 3.6.3.4 (Transferred entry: 7.2.2.9)

The same reaction in each source database:
- BiGG CUabcpp (Copper transport via ABC system (periplasm)): ADP C10H12N5O10P2 [cytosol] + Copper [cytosol] + H+ [cytosol] + Phosphate [cytosol] = ATP C10H12N5O13P3 [cytosol] + H2O H2O [cytosol] + Copper [periplasm]
- BiGG Cuabc (Copper transport via ABC system): ADP C10H12N5O10P2 [cytosol] + Copper [cytosol] + H+ [cytosol] + Phosphate [cytosol] = ATP C10H12N5O13P3 [cytosol] + H2O H2O [cytosol] + Copper [extracellular]
- ModelSEED rxn10481 (Copper transport via ABC system; Cuabc): H2O [inside] + ATP [inside] + Cu2+ [outside] = ADP [inside] + Phosphate [inside] + Cu2+ [inside] + H+ [inside]
- VMH Cuabc: Water [cytosol] + ATP [cytosol] + Cu2+ [extracellular] => h [cytosol] + ADP [cytosol] + hydrogenphosphate [cytosol] + Cu2+ [cytosol]
- VMH Cuabcpp: Water [cytosol] + ATP [cytosol] + Cu2+ [periplasm] => h [cytosol] + ADP [cytosol] + hydrogenphosphate [cytosol] + Cu2+ [cytosol]
